MYOF (myoferlin)
Signalling relations curated in SPIKE. Organism: Homo sapiens.

Interacts with: YWHAZ [PMID 15161933]